SGCB: pathway-derived functional interactions
Reactome functional interaction network. Organism: Homo sapiens.

SGCB is functionally linked, without direction, to [same complex, shared input] AGRN, DAG1, DMD, DTNA, DTNB, HSPG2, LAMA1, LAMA2, LAMB1, LAMC1, SGCA, SGCD, SGCE, SGCG, SGCZ, SNTA1, SNTB1, SNTB2, SNTG2, SSPN, UTRN.